Heparan sulfate alpha-D-glucosaminide (cpd12533) in ModelSEED biochemistry

formula C18H28N2O24RS3, charge -3, mass 756.0

KEGG C04384

Consumed in:
- Acetyl-CoA + Heparan sulfate alpha-D-glucosaminide <=> CoA + H+ + Heparan sulfate N-acetyl-alpha-D-glucosaminide (rxn06699, EC 2.3.1.78)
- 3-phosphoadenylylsulfate + Heparan sulfate alpha-D-glucosaminide <=> Adenosine 3-5-bisphosphate + H+ + [Heparan sulfate]-glucosamine 3-sulfate (rxn06975, EC 2.8.2.23, 2.8.2.29)